MNXR204336: reaction in the MetaNetX namespace

Reaction: decanoyl-CoA (MNXM1092836) + (S)-carnitine (MNXM1105736) = O-decanoyl-(R)-carnitine (MNXM1103533) + CoA (MNXM727276)
Mass and charge balanced.
Compounds:
- decanoyl-CoA (MNXM1092836; chebi:61430), C31H50N7O17P3S, charge -4, SMILES CCCCCCCCCC(=O)SCCNC(=O)CCNC(=O)[C@H](O)C(C)(C)COP(=O)([O-])OP(=O)([O-])OC[C@H]1O[C@@H](N2C=NC3=C2N=CN=C3N)[C@H](O)[C@@H]1OP(=O)([O-])[O-]
- (S)-carnitine (MNXM1105736; chebi:11060), C7H15NO3, charge 0, SMILES C[N+](C)(C)C[C@@H](O)CC(=O)[O-]
- O-decanoyl-(R)-carnitine (MNXM1103533; chebi:28717), C17H33NO4, charge 0, SMILES CCCCCCCCCC(=O)O[C@H](CC(=O)[O-])C[N+](C)(C)C
- CoA (MNXM727276; chebi:57287), C21H32N7O16P3S, charge -4, SMILES CC(C)(COP(=O)([O-])OP(=O)([O-])OC[C@H]1O[C@@H](N2C=NC3=C2N=CN=C3N)[C@H](O)[C@@H]1OP(=O)([O-])[O-])[C@@H](O)C(=O)NCCC(=O)NCCS

The same reaction in each source database:
- VMH C100CPT1: L-Carnitine + Decanoyl-CoA (n-C10:0CoA) => Coenzyme A + decanoyl carnitine
